L-valine biosynthesis in Sulfurihydrogenibium sp. (strain YO3AOP1)

Class: Amino-acid biosynthesis

Sub-pathway: L-valine from pyruvate
Step 2 of 4: Ketol-acid reductoisomerase (NADP(+)), gene ilvC (SYO3AOP1_0228), UniProt B2V7F0, EC 1.1.1.86
  (2R)-2,3-dihydroxy-3-methylbutanoate + NADP(+) = (2S)-2-acetolactate + NADPH + H(+) [RHEA:22068]
  (2R,3R)-2,3-dihydroxy-3-methylpentanoate + NADP(+) = (S)-2-ethyl-2-hydroxy-3-oxobutanoate + NADPH + H(+) [RHEA:13493]
  Cofactors: Mg(2+)
  Function: Involved in the biosynthesis of branched-chain amino acids (BCAA). Catalyzes an alkyl-migration followed by a ketol-acid reduction of (S)-2-acetolactate (S2AL) to yield (R)-2,3-dihydroxy-isovalerate. In the isomerase reaction, S2AL is rearranged via a Mg-dependent methyl migration to produce 3-hydroxy-3-methyl-2-ketobutyrate (HMKB). In the reductase reaction, this 2-ketoacid undergoes a metal-dependent reduction by NADPH to yield (R)-2,3-dihydroxy-isovalerate.
  Evidence for the pathway: by sequence model
Step 3 of 4: Dihydroxy-acid dehydratase, gene ilvD (SYO3AOP1_1275), UniProt B2VAB3, EC 4.2.1.9
  (2R)-2,3-dihydroxy-3-methylbutanoate => 3-methyl-2-oxobutanoate + H2O [RHEA:24809]
  (2R,3R)-2,3-dihydroxy-3-methylpentanoate => (S)-3-methyl-2-oxopentanoate + H2O [RHEA:27694]
  Cofactors: [2Fe-2S] cluster, Mg(2+)
  Evidence for the pathway: by sequence model
